# Syt1 (synaptotagmin 1)

Organism: Rattus norvegicus
Source: PhosphoSitePlus regulatory sites

Modified sites with a known effect (1):
- T195 phosphorylation: DKKKKFEtKVHRKTL | function: molecular association, regulation | process: exocytosis, inhibited | protein binding: SNAP-25 (disrupted) | PMID 35914553

Protein type: Calcium-binding; Membrane protein, integral; Vesicle
UniProt: P21707
